Compound: Jodrellin A
KEGG compound C09121

[Properties]
  Formula: C24H32O8
  Exact mass: 448.2097
  Mol weight: 448.50

[Classification]
  Phytochemical compounds > Terpenoids > Diterpenoids (C20) > Others

[Cross-references]
  CAS: 124901-80-0
  PubChem: 11313
  ChEBI: 6091
  KNApSAcK: C00003447
  J-GLOBAL: J764.451E
